SynGO synapse annotation of Stx12
Organism: Rattus norvegicus
Type: Gene Ontology causal activity model
Rationale: Costaining in neurons for the synaptic vesicle marker protein synaptophysin and syntaxin 13 shows significant colocalization for both proteins. This suggests that the early endosomal SNARE syntaxin 13 is localized to presynaptic compartments. Therefore, the authors perform subcellular fractionation of rat brain, followed by immunoblotting and immunoEM on purified SVs with antibodies against SV marker proteins and syntaxin 13. In line with the findings of Takamori et al (2006, Cell), syntaxin 13 shows enrichment in the SV fraction as compared to the other fractions. In addition, the immunoEM shows the presence of syntaxin 13 on a subset of the vesicles.. Experimental description: Preparation of subcellular fractions Synaptic vesicles were prepared as described (21). Synaptosomes were prepared from adult rats by discontinuous Ficoll gradient centrifugation.

Annotated activities:
1. activity of Stx12 [cell fractionation, cell-based assay, confocal microscopy, electron microscopy, immunodetection assay, qualitative western immunoblotting: PMID 17004320]
   occurs in: synaptic vesicle membrane (part of hippocampal formation) [PMID 17004320]

Gene products: Stx12